Enzyme: cyclomaltodextrinase
EC 3.2.1.54
Class: Hydrolases > Glycosylases > Glycosidases, i.e. enzymes that hydrolyse O- and S-glycosyl compounds
Systematic name: cyclomaltodextrin dextrin-hydrolase (ring-opening)
Also called: cycloheptaglucanase; cyclohexaglucanase; cyclodextrinase; cyclomaltodextrin dextrin-hydrolase (decyclizing)

## Reaction
cyclomaltodextrin + H2O = linear maltodextrin

## Reactions in KEGG
Cyclomaltodextrin + H2O <=> 1,4-alpha-D-Glucan (R06160)
Cyclomaltodextrin + H2O <=> Maltodextrin (R03122)

## Substrates
cyclomaltodextrin; H2O

## Products
linear maltodextrin

## Pathways
Starch and sucrose metabolism (map00500)
Metabolic pathways (map01100)

## Comment
Also hydrolyses linear maltodextrin.

## Orthologs
cyclomaltodextrinase / maltogenic alpha-amylase / neopullulanase (cd, ma, K01208)

## History
EC 3.2.1.54 created 1972 (EC 3.2.1.12 and EC 3.2.1.13 both created 1961 and incorporated 1976)

## References
DePinto JA and Campbell LL. Purification and properties of the cyclodextrinase of Bacillus macerans. Biochemistry 7:121-5 (1968) PMID:4922856
